# CAS1 regulon

Organism: Candida albicans SC5314
Source: YEASTRACT+
Targets: 1 genes: 0 with DNA binding evidence, 1 with expression evidence, 0 with both
Sign: positive means that the factor raises the gene's expression

lacZ - wt vs TF mutant (indirect evidence; PMID 17433645). Strain SC5314. Condition: YPD growth, 37.C. Genes negatively regulated (1):
FRE7

Systematic name: C1_11810W_A
Product: ATP-dependent DNA helicase
